Proposed model of GcvH-L-mediated resistance to the respiratory burst of phagocytic leukocytes
Staphylococcus aureus exploits lipoic acid salvage to combat host oxidative stress. Iván C. Acosta, et al. Cell Rep. 2025 Aug 26;44(8). PMC12440151, F7

(A) Upon infection, S. aureus is phagocytosed by macrophages and other phagocytic leukocytes; it resists respiratory burst in the phagolysosome by (1) inducing LplA2-dependent lipoylation of GcvH-L. (2) LA readily becomes oxidized unless (3) ADP-ribosylation coupled with interactions with SirTM safeguards lipoyl-GcvH-L from detrimental oxidation and prevents LA transfer to E2 subunits.(B) Upon overcoming respiratory burst, S. aureus escapes from the phagosome, and replication is initiated by (4) Macro-dependent ADP-ribosylhydrolase activity on GcvH-L, allowing (5) LipL-mediated transfer of LA from GcvH-L to E2 subunits and reinitiation of lipoylation-dependent metabolic pathways
